Clstn2
Organism: Mus musculus
Protein name: Calsyntenin-2

Ligands in cell-cell communication lists:
- Nrxn1 (Neurexin-1): listed by CellChatDB v2; NRXN signalling; cell-cell contact; PMID 32434929
- Nrxn2 (Neurexin-2): listed by CellChatDB v2; NRXN signalling; cell-cell contact; PMID 32434929